# SAM regulon

Organism: Pelodictyon phaeoclathratiforme BU-1
Source: RegPrecise 3
Regulator type: RNA regulatory element
Size: 3 genes in 2 operons
Method: comparative genomics reconstruction; positions are relative to the first gene's start codon

Regulated operons:
Operon metY-metX
  Element: TATCATCCAGAAAGG... at -231 (score 79)
  metY (Ppha_0929): O-acetylhomoserine sulfhydrylase (EC 2.5.1.49)
  metX (Ppha_0930): Homoserine O-acetyltransferase (EC 2.3.1.31)
Operon metI
  Element: CATCATCAAAAAAGG... at -101 (score 28.2)
  metI (Ppha_2110): Cystathionine gamma-lyase (EC 4.4.1.1)

Biological process: Methionine biosynthesis
Effector: S-adenosylmethionine
Regulator family: RF00162
Regulog: SAM - Chlorobiales
